# hexa-acylated-KDO2-lipid-A phosphohydrolase
KEGG reaction R12201

## Equation
H. pylori KDO2-lipid A + H2O <=> 1-Dephospho-KDO2-lipid A + Orthophosphate

## Compounds
  H2O (C00001, H2O)
  Orthophosphate (C00009, H3PO4)
  H. pylori KDO2-lipid A (C21988, C128H238N2O39P2)
  1-Dephospho-KDO2-lipid A (C21994, C128H237N2O36P)

## Substrate-product pairs
  H. pylori KDO2-lipid A / 1-Dephospho-KDO2-lipid A (RC00078)

## Pathways
  Lipopolysaccharide biosynthesis (map00540)
  Metabolic pathways (map01100)

## Modules
  KDO2-lipid A modification pathway (M00867)

## Enzymes
  (EC 3.1.3.-)

## Orthologs
  lipid A 1-phosphatase (lpxE, K12977)
